(S)-dihydroorotate + menaquinone-8 = menaquinol-8 + orotate
Rhea reaction RHEA:29199

Left side:
- (S)-dihydroorotate: CHEBI:30864; formula C5H5N2O4, charge -1; SMILES O=C1C[C@@H](C(=O)[O-])NC(=O)N1
- menaquinone-8: CHEBI:44027; formula C51H72O2, charge 0; SMILES CC(C)=CCC/C(C)=C/CC/C(C)=C/CC/C(C)=C/CC/C(C)=C/CC/C(C)=C/CC/C(C)=C/CC/C(C)=C/CC1=C(C)C(=O)c2ccccc2C1=O
Right side:
- menaquinol-8: CHEBI:61684; formula C51H74O2, charge 0; SMILES CC(C)=CCC/C(C)=C/CC/C(C)=C/CC/C(C)=C/CC/C(C)=C/CC/C(C)=C/CC/C(C)=C/CC/C(C)=C/Cc1c(C)c(O)c2ccccc2c1O
- orotate: CHEBI:30839; formula C5H3N2O4, charge -1; SMILES O=C([O-])c1cc(=O)[nH]c(=O)[nH]1
Reaction SMILES (left to right): O=C1C[C@@H](C(=O)[O-])NC(=O)N1.CC(C)=CCC/C(C)=C/CC/C(C)=C/CC/C(C)=C/CC/C(C)=C/CC/C(C)=C/CC/C(C)=C/CC/C(C)=C/C/C1=C(\C)C(=O)C2=CC=CC=C2C1=O>>CC(C)=CCC/C(C)=C/CC/C(C)=C/CC/C(C)=C/CC/C(C)=C/CC/C(C)=C/CC/C(C)=C/CC/C(C)=C/CC1=C(O)C2=CC=CC=C2C(O)=C1C.O=C1C=C(C(=O)[O-])NC(=O)N1
Status: approved, chemically balanced.
Gene Ontology function: GO:0106430 dihydroorotate dehydrogenase (quinone) activity
Specific form of: (S)-dihydroorotate + a menaquinone = orotate + a menaquinol (RHEA:29195)

Literature: PMID:211391, PMID:199252
